Ceftaroline
Homo sapiens, Comparative Toxicogenomics Database, MeSH D000097583

Interactions in context:
- Ceftaroline inhibits the reaction [IL1B protein results in increased expression of DEFB4A mRNA] (PMID 27397760)
- Ceftaroline inhibits the reaction [[Tetradecanoylphorbol Acetate co-treated with Tobacco Smoke Pollution] results in decreased secretion of DEFB4A protein] (PMID 28720485)
- Ceftaroline inhibits the reaction [Tobacco Smoke Pollution inhibits the reaction [IL1B protein results in increased expression of DEFB4A mRNA]] (PMID 27397760)
- Ceftaroline inhibits the reaction [Tobacco Smoke Pollution results in decreased expression of and results in decreased secretion of DEFB4A protein] (PMID 27397760)
- Ceftaroline inhibits the reaction [Tobacco Smoke Pollution results in decreased secretion of DEFB4A protein] (PMID 28720485)
- Ceftaroline inhibits the reaction [Tobacco Smoke Pollution results in increased expression of TLR2 protein] (PMID 27397760)
- Ceftaroline inhibits the reaction [Tobacco Smoke Pollution results in increased expression of TLR4 protein] (PMID 28720485)
- Ceftaroline inhibits the reaction [[Tetradecanoylphorbol Acetate co-treated with Tobacco Smoke Pollution] results in increased secretion of TNF protein] (PMID 28720485)
- Ceftaroline inhibits the reaction [Tobacco Smoke Pollution results in increased secretion of TNF protein] (PMID 28720485)

Effects on cell and tissue processes:
- Ceftaroline inhibits the reaction [Tobacco Smoke Pollution results in increased lipopolysaccharide binding], in Monocytes, Cell Line, Tumor (PMID 28720485)
- Ceftaroline inhibits the reaction [Tobacco Smoke Pollution results in increased positive regulation of NIK/NF-kappaB signaling], in Lung, Epithelial Cells, Cell Line (PMID 27397760)
- Ceftaroline inhibits the reaction [[Tobacco Smoke Pollution results in increased positive regulation of NIK/NF-kappaB signaling] which affects the localization of RELA protein], in Lung, Epithelial Cells, Cell Line (PMID 27397760)
